Enzyme: 4-chlorobenzoate---CoA ligase
EC 6.2.1.33
Class: Ligases > Forming carbon-sulfur bonds > Acid-thiol ligases
Systematic name: 4-chlorobenzoate:CoA ligase

Reaction
* 4-chlorobenzoate + CoA + ATP = 4-chlorobenzoyl-CoA + AMP + diphosphate

Reactions in KEGG
* 4-Fluorobenzoate + CoA + ATP <=> 4-Fluorobenzoyl-CoA + AMP + Diphosphate (R08117)
* ATP + 4-Chlorobenzoate + CoA <=> AMP + Diphosphate + 4-Chlorobenzoyl-CoA (R03932)

Substrates
* 4-chlorobenzoate; CoA; ATP

Products
* 4-chlorobenzoyl-CoA; AMP; diphosphate

Pathways
* Fluorobenzoate degradation (map00364)
* Metabolic pathways (map01100)
* Microbial metabolism in diverse environments (map01120)

Comment
* Requires Mg2+. This enzyme is part of the bacterial 2,4-dichlorobenzoate degradation pathway.

Orthologs
* 4-chlorobenzoate-CoA ligase (fcbA, K14417)

History
* EC 6.2.1.33 created 1999

References
* Dunaway-Mariano D and Babbitt PC. On the origins and functions of the enzymes of the 4-chlorobenzoate to 4-hydroxybenzoate converting pathway. Biodegradation 5:259-76 (1994) PMID:7765837
* Loffler F et al. Purification and properties of 4-halobenzoate-coenzyme A ligase from Pseudomonas sp. CBS3. Biol Chem Hoppe Seyler 373:1001-7 (1992) PMID:1418673
* Chang KH et al. Isolation and characterization of the three polypeptide components of 4-chlorobenzoate dehalogenase from Pseudomonas sp. strain CBS-3. Biochemistry 31:5605-10 (1992) PMID:1610806
